C1y-C1y:*-*:C1y+C1y+C6a-C1y+C1y+C6a
KEGG reaction class RC01645 (atom-type changes at the reaction centre, the different atoms and the matched atoms)

## Substrate-product pairs
Ecgonine / Pseudoecgonine

## Reactions
Ecgonine <=> Pseudoecgonine (R06730)

## Pathways
Tropane, piperidine and pyridine alkaloid biosynthesis (rn00960)
